Alanine:Glyoxylate aminotransferase (Serine--glyoxylate aminotransferase, AGT1, UniProt Q56YA5)

Organism: Arabidopsis thaliana
EC: 2.6.1.45; 2.6.1.44; 2.6.1.-; 2.6.1.51

Function
Photorespiratory enzyme that catalyzes transamination reactions with multiple substrates, including asparagine. Function exclusively as a catabolic enzyme in Asn metabolism.

Reactions catalysed
Glyoxylic acid + L-Alanine => Pyruvic acid + Glycine